SHMT1 (Homo sapiens): relations recorded in KEGG
These relations were computed from reaction records, so a cited paper may support only one of the underlying steps.

SHMT1 catalyses a step that follows the step catalysed by AOC1; DDO; GGH; GLDC; GMPR; GMPR2; KYAT3; NIT2.
SHMT1 catalyses a step that precedes the step catalysed by GLDC.